# hsa-miR-370-3p

Organism: Mus musculus
Source: miRTarBase
Content: experimentally tested microRNA to target interactions; genes are those of the organism named

Weak evidence from HITS-CLIP聽, PMID 24038734 (1):
Ankrd69
